Overactive JAK-STAT pathway signaling: Mechanism of disease
Ruxolitinib in Myelofibrosis and Polycythemia Vera. Leah Wolfe. J Adv Pract Oncol. 2016 May-Jun;7(4):436-444. PMC5679032, Figure 1

Overactive JAK-STAT pathway signaling: Mechanism of disease. JAKs are intracellular tyrosine kinases that relay extracellular signals via type I cytokine receptors (e.g., erythropoietin and thrombopoietin receptors in hematopoietic cells) to stimulate cell proliferation, differentiation, and survival as well as the production of proinflammatory cytokines. Adapted from The University of Texas MD Anderson Cancer Center ().

Candidate Homo sapiens genes, from OCR of the figure and alias matching: STAT5A, STAT6, STAT3, STAT1, STAT4, STAT2, TYK2, JAK3, STAT5B, JAK2, JAK1
